Organism: Arabidopsis thaliana

Ligands in cell-cell communication lists:
1. AT4G16260: listed by PlantPhoneDB; from STRING
2. CLE3 (CLAVATA3/ESR (CLE)-related protein 3): listed by PlantPhoneDB; from IntAct; from BIOGRID

Receptor: MAPR3